MNXR165346: reaction in the MetaNetX namespace

Reaction: ethanol (MNXM1108092) + a medium-chain fatty acyl-CoA (MNXM730987) = CoA (MNXM727276) + a medium-chain acyl ethyl ester (MNXM743936)
Not balanced or not checked.
Compounds:
- ethanol (MNXM1108092; chebi:16236), C2H6O, charge 0, SMILES CCO
- a medium-chain fatty acyl-CoA (MNXM730987; metacycM:Medium-Chain-Acyl-CoAs), C27H41N7O17P3S*, charge -4, SMILES [*]CCCCCC(=O)SCCNC(=O)CCNC(=O)[C@H](O)C(C)(C)COP(=O)([O-])OP(=O)([O-])OC[C@H]1O[C@@H](N2C=NC3=C2N=CN=C3N)[C@H](O)[C@@H]1OP(=O)([O-])[O-]
- CoA (MNXM727276; chebi:57287), C21H32N7O16P3S, charge -4, SMILES CC(C)(COP(=O)([O-])OP(=O)([O-])OC[C@H]1O[C@@H](N2C=NC3=C2N=CN=C3N)[C@H](O)[C@@H]1OP(=O)([O-])[O-])[C@@H](O)C(=O)NCCC(=O)NCCS
- a medium-chain acyl ethyl ester (MNXM743936; metacycM:Medium-Chain-Acyl-Ethyl-Esters), C8H15O2*, charge 0, SMILES [*]CCCCCC(=O)OCC
EC numbers: 2.3.1

The same reaction in each source database:
- MetaCyc RXN3O-9872: ethanol + a medium-chain fatty acyl-CoA => a medium-chain acyl ethyl ester + coenzyme A
